Pathway figure: Current paradigm of asthma endotypes and related therapies
Paper: Needs for Systems Approaches to Better Treat Individuals With Severe Asthma: Predicting Phenotypes and Responses to Treatments. Luc Colas, et al. Front Med (Lausanne). 2020;7:98. PMC7137032, F2
Candidate Homo sapiens genes, from OCR of the figure and alias matching: IL25, IL33, TSLP

Caption: Current paradigm of asthma endotypes and related therapies. (A) Eosinophilic asthma is depicted as the most current clinical presentation. Driven by Th2 cytokines (IL-5, IL-4, IL-13), eosinophils chronically infiltrate bronchi and cause bronchial remodeling. Many biotherapies targeting those pathways (red-circled star) have been developed in recent decades. (B) Non-eosinophilic asthma physiopathology is poorly understood. Immune cells (mostly neutrophils and Th1 lymphocytes), cytokines (IL-17A and related molecules) and the immune pathway (inflammasome) seem to be involved, though their precise role remains unclear, restraining the development therapeutic drug targets (orange-circled star). Bronchial smooth muscle is an important therapeutic non-drug target because of bronchial thermoplasty (green-circled star). Subepithelial inflammatory cytokines (alarmins such as IL-33, IL-25, and TSLP) are of growing interest in both endotypes since they are far upstream of the inflammatory cascade (yellow-circled star).
